XylR regulon
Bradyrhizobium japonicum USDA 110, RegPrecise 3

Biological process: Xylose utilization
Effector: Xylose
Regulator family: ROK
Regulator locus tag: bll2268
Regulog: XylR - Rhizobiales
Regulator type: Transcription factor
Regulation mode: repressor
Size: 4 genes in 2 operons
Method: comparative genomics reconstruction; positions are relative to the first gene's start codon

Regulated operons:
Operon xylF2-xylG2-xylH2
  Site: ATTTCTTCGCTGTGTGAATAAAA at -54 (score 5)
  xylF2 (blr2269): Xylose ABC transporter, periplasmic xylose-binding protein XylF2
  xylG2 (blr2270): D-xylose transport ATP-binding protein XylG2
  xylH2 (blr2271): Xylose ABC transporter, permease protein XylH2
Operon xylR
  Site: TTTTATTCACACAGCGAAGAAAT at -190 (score 5)
  xylR (bll2268): Xylose repressor XylR, ROK family
